Organism: Homo sapiens

Regulation collected from pathway and interaction resources:
1. PPARG (Peroxisome proliferator-activated receptor gamma) induces transcription of [this gene product] [ExTRI, NTNU.Curated; PMID 20102333]
2. SREBF2 (Sterol regulatory element-binding protein 2) induces transcription of [this gene product] [ExTRI, NTNU.Curated; PMID 22985732]
3. TP63 (Tumor protein 63) induces transcription of [this gene product] [HTRI, HTRIdb, DoRothEA confidence D; PMID 17521434]
4. hsa-miR-122a;hsa-miR-122 targets the mRNA of [this gene product] [miRTarBase; PMID 19296470]

Intercellular roles and location: intracellular

Target: AACS
Identifier: Q86V21
Protein name: Acetoacetyl-CoA synthetase